Reaction: malonyl-CoA:acetyl-CoA malonyltransferase (5-methyl-1-naphthoic acid forming)
KEGG reaction R11124

Equation
Acetyl-CoA + 5 Malonyl-CoA + 3 NADPH + 3 H+ <=> 5-Methyl-1-naphthoate + 6 CoA + 5 CO2 + 4 H2O + 3 NADP+

Compounds
* H2O (C00001, H2O)
* NADPH (C00005, C21H30N7O17P3)
* NADP+ (C00006, C21H29N7O17P3)
* CoA (C00010, C21H36N7O16P3S)
* CO2 (C00011, CO2)
* Acetyl-CoA (C00024, C23H38N7O17P3S)
* H+ (C00080, H)
* Malonyl-CoA (C00083, C24H38N7O19P3S)
* 5-Methyl-1-naphthoate (C20803, C12H10O2)

Substrate-product pairs
* NADPH / NADP+ (RC00001)
* CoA / Acetyl-CoA (RC00004)
* CoA / Malonyl-CoA (RC00004)

Enzymes
* 5-methylnaphthoic acid synthase (EC 2.3.1.236)
